Organism: Deinococcus radiodurans (strain ATCC 13939 / DSM 20539 / JCM 16871 / CCUG 27074 / LMG 4051 / NBRC 15346 / NCIMB 9279 / VKM B-1422 / R1)

Sub-pathway: glycine from L-serine
Step 1 of 1: Serine hydroxymethyltransferase, gene glyA (DR_0038), UniProt Q9RYB2, EC 2.1.2.1
  (6R)-5,10-methylene-5,6,7,8-tetrahydrofolate + glycine + H2O = (6S)-5,6,7,8-tetrahydrofolate + L-serine [RHEA:15481]
  Cofactors: pyridoxal 5'-phosphate
  Location: Cytoplasm
  Evidence for the pathway: by sequence model

Pathway: glycine biosynthesis (amino-acid biosynthesis) in Deinococcus radiodurans (strain ATCC 13939 / DSM 20539 / JCM 16871 / CCUG 27074 / LMG 4051 / NBRC 15346 / NCIMB 9279 / VKM B-1422 / R1).
